Curated chemical-gene interactions, Comparative Toxicogenomics Database
Organism: Mus musculus

The compound results in increased expression of:
- Hoxa1 (PMID 26820057)

The compound results in increased expression of mRNA:
- Tyr (PMID 21071833)

Effects on cell and tissue processes:
- the compound results in increased positive regulation of retinoic acid receptor signaling pathway, in Embryo, Mammalian, Fibroblasts, Cell Line (PMID 26820057)

Compound: kenpaullone (MeSH C119620)
